CPD-20905 (cpd36739) in ModelSEED biochemistry

formula C62H88CoN13O14PR, charge -1; SMILES *.CC1=C2[N]3[C@H]([C@H](CC(N)=O)[C@@]2(C)CCC(=O)NC[C@@H](C)OP(=O)([O-])O[C@H]2[C@@H](O)[C@@H](n4cnc5cc(C)c(C)cc54)O[C@@H]2CO)[C@]2(C)[N+]4=C(C(C)=C5[N+]6=C(C=C7[N+](=C1[C@@H](CCC(N)=O)C7(C)C)[Co-3]364)[C@@H](CCC(N)=O)[C@]5(C)CC(N)=O)[C@@H](CCC(N)=O)[C@]2(C)CC(N)=O

Synonyms: cob(I)alamin-[corrinoid adenosyltranferase]

MetaCyc CPD-20905

Formed in:
- Reduced-Flavoproteins + 2 CPD-20904 <=> 3 H+ + Oxidized-Flavoproteins + 2 CPD-20905 (rxn40736)
Consumed in:
- ATP + H+ + CPD-20905 <=> Triphosphate + B12-Corrinoid-Adenosyltranferase (rxn48055)